Receptor: Pdfr
Organism: Drosophila melanogaster
Protein name: PDF receptor

Ligands in cell-cell communication lists:
Pdf (Protein PDF): listed by FlyPhoneDB, FlyPhoneDB2; other; high rank; annotation
Galphas (G protein alpha s subunit): listed by FlyPhoneDB2; other; moderate rank; prediction